Leu_leader regulon
Shewanella oneidensis MR-1, RegPrecise 3

Biological process: Branched-chain amino acid biosynthesis
Regulator family: RF00512
Regulog: Leu_leader - Shewanellaceae
Regulator type: RNA regulatory element
Size: 4 genes in 1 operons
Method: comparative genomics reconstruction; positions are relative to the first gene's start codon

Regulated operons:
Operon leuA-leuB-leuC-leuD
  Element: TCGATAGATAGGCAA... at -111 (score 24.1)
  leuA (SO_4236): 2-isopropylmalate synthase (EC 2.3.3.13)
  leuB (SO_4235): 3-isopropylmalate dehydrogenase (EC 1.1.1.85)
  leuC (SO_4234): 3-isopropylmalate dehydratase large subunit (EC 4.2.1.33)
  leuD (SO_4233): 3-isopropylmalate dehydratase small subunit (EC 4.2.1.33)
